MNXR198521: UDP-L-rhamnose:flavonol-3-O-D-glucoside L-rhamnosyltransferase

Reaction: S-adenosyl-L-homocysteine (MNXM1102167) + 2-Octaprenyl-3-methyl-6-methoxy-1,4-benzoquinone (MNXM1372537) = S-adenosyl-L-methionine (MNXM1363767) + 6-methoxy-2-all-trans-octaprenyl-1,4-benzoquinone (MNXM1903)
Not balanced or not checked.
Compounds:
- S-adenosyl-L-homocysteine (MNXM1102167; chebi:57856), C14H20N6O5S, charge 0, SMILES NC1=NC=NC2=C1N=CN2[C@@H]1O[C@H](CSCC[C@H]([NH3+])C(=O)[O-])[C@@H](O)[C@H]1O
- 2-Octaprenyl-3-methyl-6-methoxy-1,4-benzoquinone (MNXM1372537; biggM:2ommb)
- S-adenosyl-L-methionine (MNXM1363767; chebi:59789), C15H23N6O5S, charge 1, SMILES C[S+](CC[C@H]([NH3+])C(=O)[O-])C[C@H]1O[C@@H](N2C=NC3=C2N=CN=C3N)[C@H](O)[C@@H]1O
- 6-methoxy-2-all-trans-octaprenyl-1,4-benzoquinone (MNXM1903; chebi:28423), C47H70O3, charge 0, SMILES COC1=CC(=O)C=C(C/C=C(\C)CC/C=C(\C)CC/C=C(\C)CC/C=C(\C)CC/C=C(\C)CC/C=C(\C)CC/C=C(\C)CCC=C(C)C)C1=O
EC numbers: 2.1.1.163 (demethylmenaquinone methyltransferase); 2.1.1.201 (2-methoxy-6-polyprenyl-1,4-benzoquinol methylase)

The same reaction in each source database:
- BiGG URFGTT (UDP-L-rhamnose:flavonol-3-O-D-glucoside L-rhamnosyltransferase): S-Adenosyl-L-homocysteine + H+ + 2-Octaprenyl-3-methyl-6-methoxy-1,4-benzoquinone = S-Adenosyl-L-methionine + 2-Octaprenyl-6-methoxy-1,4-benzoquinone
